Arabidopsis thaliana: enzymatic reactions outside pathways, EC 1.13

Source: AraCyc

Reactions:
- S-sulfanylglutathione + dioxygen + H2O => glutathione + sulfite + 2 H+ (EC 1.13.11.18; RXN-13161)
   enzyme: persulfide dioxygenase, encoded by AT1G53580
- β-carotene + 2 dioxygen => 2 β-ionone + 4,9-dimethyldodeca-2,4,6,8,10-pentaene-1,12-dial (EC 1.13.11; RXN-7883)
   enzyme: β-carotene dioxygenase, encoded by CCD1 (AT3G63520); evidence: PMID 16459333, 11316814. Note: The Arabidopsis thaliana gene CCD1 encodes a protein which was shown through heterologous expression in E. coli to have 9-cis-epoxy-carotenoid dioxygenase (NCED) activity [PMID 11316814]. The enzyme has a wide spectrum of substrates, including β-carotene, lutein, zeaxanthin, and all-trans-violaxanthin. When those compounds are used as substrates, the major reaction product detected is 4,9-dimethyldodeca-2,4,6,8,10-pentaene-1,12-dial. The enzyme did not cleave as efficiently carotenoids containing 9-cis-double or allenic bonds [PMID 11316814].
- 9-cis-violaxanthin + dioxygen => 2-cis,4-trans-xanthoxin + (3S,5R,6S)-5,6-epoxy-3-hydroxy-5,6-dihydro-12'-apo-β-caroten-12'-al (EC 1.13.11.51; RXN-7974)
   enzyme: 9-cis-epoxycarotenoid dioxygenase, encoded by NCED9 (AT1G78390), NCED2 (AT4G18350), NCED6 (AT3G24220); evidence: PMID 11532178
   enzyme: 9-cis-epoxycarotenoid dioxygenase NCED3, chloroplastic, encoded by NCED3 (AT3G14440); evidence: PMID 11532178
   enzyme: 7¹-hydroxychlorophyll a reductase, encoded by HCAR (AT1G04620); located in chloroplast; evidence: PMID 21934147. Note: HCAR is a 7¹-hydroxychlorophyll a reductase based both on the elevated levels of71-hydroxychlorophyll a that can be detected in hcar mutants and on enzyme assays performed using recombinant protein expressed in E.coli [PMID 21934147]. HCAR localizes to the chloroplast and a truncated version of the protein lacking the putative transit sequence was used for the enzyme assays [PMID 21934147]. HCAR appears to associate with FAD and with an iron-sulfur cluster of undetermined stoichiometry to date. The difficult reductive elimination of a hydroxyl group reaction that is catalyzed by this enzyme appears to require the use of ferredoxin as a reducing agent [PMID 21934147].
   enzyme: 9-cis-epoxycarotenoid dioxygenase, encoded by AT4G19170, AT1G30100
- 1,2-dihydroxy-5-(methylsulfanyl)pent-1-en-3-one + dioxygen => H+ + 3-(methylsulfanyl)propanoate + formate + carbon monoxide (EC 1.13.11.53; R146-RXN)
   enzyme: 1,2-dihydroxy-3-keto-5-methylthiopentene dioxygenase 4, encoded by AT5G43850
   enzyme: 1,2-dihydroxy-3-keto-5-methylthiopentene dioxygenase 2, encoded by AT4G14716
   enzyme: 1,2-dihydroxy-3-keto-5-methylthiopentene dioxygenase 3, encoded by AT4G14710
   enzyme: acireductone dioxygenase (Ni(2+)-requiring), encoded by AT2G26400
- L-dopa + dioxygen => H+ + 4,5-seco-dopa (EC 1.13.11.29; RXN-8460)
   enzyme: stizolobate synthase, encoded by AT4G15093
- caffealdehyde + dioxygen <=> (2E,4Z,5E)-2-hydroxy-7-oxo-(2-oxoethylidene)hepta-2,5-dienoate + H+ (EC 1.13.11; RXN-16807)
   enzyme: enzyme, encoded by AT4G15093
- 2-oxoadipate + dioxygen => (R)-2-hydroxyglutarate + CO2 (EC 1.13.11.93; RXN-21282)
   enzyme: 2-oxoadipate dioxygenase/decarboxylase, encoded by AT1G27020, AT1G27030, AT1G07040
- a 9-cis-epoxycarotenoid + dioxygen => 2-cis,4-trans-xanthoxin + a 12'-apo-carotenal (EC 1.13.11.51; RXN-7973)
   enzyme: 9-cis-epoxycarotenoid dioxygenase, encoded by NCED9 (AT1G78390), NCED2 (AT4G18350), NCED6 (AT3G24220); evidence: PMID 11532178
   enzyme: 9-cis-epoxycarotenoid dioxygenase NCED3, chloroplastic, encoded by NCED3 (AT3G14440); evidence: PMID 11532178
   enzyme: 7¹-hydroxychlorophyll a reductase, encoded by HCAR (AT1G04620); located in chloroplast; evidence: PMID 21934147. Note: HCAR is a 7¹-hydroxychlorophyll a reductase based both on the elevated levels of71-hydroxychlorophyll a that can be detected in hcar mutants and on enzyme assays performed using recombinant protein expressed in E.coli [PMID 21934147]. HCAR localizes to the chloroplast and a truncated version of the protein lacking the putative transit sequence was used for the enzyme assays [PMID 21934147]. HCAR appears to associate with FAD and with an iron-sulfur cluster of undetermined stoichiometry to date. The difficult reductive elimination of a hydroxyl group reaction that is catalyzed by this enzyme appears to require the use of ferredoxin as a reducing agent [PMID 21934147].
   enzyme: 9-cis-epoxycarotenoid dioxygenase, encoded by AT4G19170, AT1G30100
- dioxygen + L-cysteine => H+ + 3-sulfino-L-alanine (EC 1.13.11.20; CYSTEINE-DIOXYGENASE-RXN)
   enzyme: cysteine dioxygenase, encoded by AT5G15120, AT5G39890, AT2G42670, AT3G58670, AT1G18490
- α-linolenate + dioxygen <=> 2-R-hydroperoxy-linolenate (EC 1.13.11; RXNQT-4370)
   enzyme: linolenate α-dioxygenase, encoded by DOX2 (AT1G73680); evidence: PMID 19759339. Note: DOX2 can act on a number of different saturated and unsaturated fatty acids in enzyme assays of various lengths, ranging from C14:0 (tetradecanoate) and C18:3 (linoleate) and very long chain fatty acids like C30:0 [PMID 19759339]. It shows a preference for C14:0 (tetradecanoate), C18:1 (oleate), C18:2 (linoleate), and C18:3 (linoleate) [PMID 19759339]. Although it is found in a different phylogenetic clade from DOX1, it shows similar fatty acid α-dioxygenase activity [PMID 19759339].
- caffealdehyde + dioxygen <=> (2E,4Z,6E)-5-formyl-2-hydroxy-8-oxoocta-2,4,6-trienoate + H+ (EC 1.13.11; RXN-16813)
   enzyme: enzyme, encoded by AT4G15093
